Organisms with evidence: Nicotiana tabacum, Senecio vernalis, Senecio vulgaris
Source: MetaCyc

Reaction steps:
1. spermidine + putrescine => sym-homospermidine + propane-1,3-diamine (EC 2.5.1.44, 2.5.1.45)
   enzyme: spermidine:putrescine 4-aminobutyltransferase (propane-1,3-diamine-forming) [Nicotiana tabacum], encoded by DHS1 (Q9SC80)
   enzyme: homospermidine synthase [Senecio vernalis], encoded by HSS1 (Q9SC13)
   enzyme: homospermidine synthase [Senecio vulgaris], encoded by HSS (Q9M4B0)

Genes (3): DHS1, HSS1, HSS

This is the pathway homospermidine biosynthesis I

Identifier: PWY-5907
Synonyms: polyamine biosynthesis; triaminic polyamine biosynthesis
Pathway class: homospermidine biosynthesis
Expected taxonomic range: cellular organisms
References: PMID 17320124, 10476066, 10611289, 10542236

Summary:
sym-homospermidine is an uncommon triaminic polyamine found in bacteria, fungi, higher plants as well as amphibians, arthropods and mammalian tissues. The biosynthetic pathway has recently been worked out in higher plants with the isolation of the enzyme homospermidine synthase [PMID 10476066].

The homospermidine synthase enzyme catalyzes the first biosynthetic step in pyrrolizidine alkaloids (PA) found in certain angiosperm families. homospermidine synthase detected in PA producing plants catalyzes the formation of the polyamine sym-homospermidine, the unique precursor of necine base moiety of all PA's representing 1-hydroxmethylpyrrolizidine derivatives [PMID 17320124].

In Nicotiana tabacum and Senecio, it has been demonstrated that the HSS enzyme evolved from deoxyhypusine synthase and possessed all the enzyme characteristics except it had lost the ability to bind elF5A [PMID 10542236]. The deoxyhypusine synthase enzyme however was able to carry out both sym-homospermidine as well as hypusine biosynthesis.
